Relations of Homo sapiens TPM1 in Comparative Toxicogenomics Database, through Pathway Commons
This database curates links between chemicals and genes. Its gene-to-gene pairs are inferred by rule, often only because both genes are linked to the same chemical, so the cited papers may not show a direct effect.

TPM1 has its expression controlled by EGF [PMID 24758408]; FGF2 [PMID 37664457]; INS [PMID 28628672]; NOG [PMID 27188386]; TGFB1 [PMID 30165855].
TPM1 has its state changed by FLOT1 [PMID 22669515, 25895662]; FLOT2 [PMID 22669515, 25895662].
TPM1 is affected by 17alpha-ethynylestradiol [PMID 18936297, 20170705, 23129252, 26865667]; 17beta-estradiol [PMID 24758408, 30165855, 31614463]; 17beta-hydroxy-5alpha-androstan-3-one [PMID 29581250]; 2,3,7,8-tetrachlorodibenzodioxine [PMID 29704546]; 3-isobutyl-1-methyl-7H-xanthine [PMID 16997883, 28628672]; 4,4'-sulfonyldiphenol [PMID 34186270]; 8-Br-cAMP [PMID 16997883]; Arsenic [PMID 35994080]; CGP 52608 [PMID 28238834]; CH-223191 [PMID 29704546]; Enterolactone [PMID 19167446]; Lactic Acid [PMID 30851411]; S-(1,2-dichlorovinyl)-L-cysteine [PMID 35811015]; acrolein [PMID 32699268]; aflatoxin B1 [PMID 27153756]; aldehyde [PMID 25014914]; alpha-pinene [PMID 32699268]; aristolochic acid A [PMID 33212167]; artenimol; azoxystrobin [PMID 33512557]; benzo[a]pyrene [PMID 27901495]; benzo[a]pyrene diol epoxide I [PMID 19150397]; bis(2-ethylhexyl) phthalate [PMID 31163220]; bisphenol A [PMID 15364205, 20170705, 25047013, 27178563, 29275510, 30816183 and 6 more]; bisphenol F [PMID 34186270].
TPM1 is affected by bortezomib [PMID 20977926]; butanal [PMID 26079696]; cadmium atom [PMID 24376830]; cadmium dichloride [PMID 17327700, 26472689]; carbamazepine [PMID 25979313]; cisplatin [PMID 22023808, 27392435]; clothianidin [PMID 29044138]; cobalt dichloride [PMID 19320972, 19376846]; copper(II) oxide [PMID 22077320]; coumestrol [PMID 19167446]; crocidolite asbestos [PMID 17331233]; cyclosporin A [PMID 25562108, 27989131]; decabromodiphenyl ether [PMID 24834073]; dexamethasone [PMID 16997883, 22733784, 25047013, 28628672]; dioxygen [PMID 26516004]; dorsomorphin [PMID 27188386]; doxorubicin [PMID 28940058, 29385562, 29803840]; entinostat [PMID 26272509, 27188386]; genistein [PMID 20884965, 26865667]; glycidyl methacrylate [PMID 36641056]; hydrogen peroxide [PMID 21179406]; indometacin [PMID 28628672]; ivermectin [PMID 32959892]; lipopolysaccharide [PMID 35811015]; lithium chloride [PMID 23527032].
TPM1 is affected by methylarsonous acid [PMID 24625837]; methylmercury chloride [PMID 28001369, 34089799]; nickel atom [PMID 24768652, 25583101]; ozone [PMID 32699268]; paracetamol [PMID 21420995, 33387578]; pentanal [PMID 26079696]; phenethyl isothiocyanate; phenylmercury acetate [PMID 26272509, 27188386]; picoxystrobin [PMID 33512557]; potassium chromate [PMID 22714537]; potassium dichromate [PMID 23718831]; progesterone [PMID 18037150, 21795739]; propanal [PMID 26079696]; quercetin [PMID 21632981]; raloxifene hydrochloride [PMID 14699072, 16079270]; retinoid [PMID 28886987]; rotenone [PMID 33512557]; sarin [PMID 19522546]; silicon dioxide [PMID 25895662]; sulforaphane; sunitinib [PMID 31533062]; tamoxifen [PMID 14699072]; testosterone [PMID 33359661]; triadimefon [PMID 26705709]; trichostatin A [PMID 15901671, 26272509, 26705709, 27188386].
TPM1 is affected by triclosan [PMID 30510588]; valproic acid [PMID 15901671, 23179753, 24935251, 25979313, 28001369]; vanadyl sulfate [PMID 16330358]; volatile organic compound [PMID 32699268].
TPM1 is in a complex with RORA.